Pathway: 7,8-dihydroneopterin triphosphate biosynthesis
Organism: Escherichia coli O157:H7 (strain EC4115 / EHEC)

Class: Cofactor biosynthesis

Sub-pathway: 7,8-dihydroneopterin triphosphate from GTP
Step 1 of 1: GTP cyclohydrolase 1, gene folE (ECH74115_3287), UniProt B5YWU3, EC 3.5.4.16
  GTP + H2O = 7,8-dihydroneopterin 3'-triphosphate + formate + H(+) [RHEA:17473]
  Evidence for the pathway: by sequence model
